Drug: Aleniglipron L-alginine (USAN)
KEGG drug D13249

[Properties]
  Formula: C49H55FN9O6P. C6H14N4O2
  Exact mass: 1089.5114
  Mol weight: 1090.19

[Efficacy]
  Antidiabetic, Antiobesity, Glucagon-like peptide 1 (GLP-1) receptor agonist

[Targets]
  GLP1R

[Pathways of the targets]
  cAMP signaling pathway (hsa04024)
  Neuroactive ligand-receptor interaction (hsa04080)
  Hormone signaling (hsa04081)
  Insulin secretion (hsa04911)

[Class]
  Antidiabetic agent
  DG02044  Hypoglycemic agent
  DG01493  GLP-1 receptor agonist

[Classification]
  Drug groups > Antidiabetic agent > DG02044  Hypoglycemic agent > DG01493  GLP-1 receptor agonist > DG03376  Aleniglipron
  Target-based classification of drugs > G Protein-coupled receptors > Secretin receptor family > Glucagon > GLP1R

[Comment]
  Treatment of type 2 diabetes mellitus (T2DM) and obesity
  Chemical structure group: DG03376

[Cross-references]
  CAS: 3044052-98-1
  PubChem: 527701152
